Pathway: UMP biosynthesis via de novo pathway
Organism: Caldanaerobacter subterraneus subsp. tengcongensis (strain DSM 15242 / JCM 11007 / NBRC 100824 / MB4) (Thermoanaerobacter tengcongensis)

Class: Pyrimidine metabolism

Sub-pathway: (S)-dihydroorotate from bicarbonate
Step 1 of 3: Carbamoyl phosphate synthase small chain, gene carA (TTE0815), UniProt Q8RBK1, EC 6.3.5.5
  hydrogencarbonate + L-glutamine + 2 ATP + H2O = carbamoyl phosphate + L-glutamate + 2 ADP + phosphate + 2 H(+) [RHEA:18633]
  L-glutamine + H2O = L-glutamate + NH4(+) [RHEA:15889]
  Function: Small subunit of the glutamine-dependent carbamoyl phosphate synthetase (CPSase). CPSase catalyzes the formation of carbamoyl phosphate from the ammonia moiety of glutamine, carbonate, and phosphate donated by ATP, constituting the first step of 2 biosynthetic pathways, one leading to arginine and/or urea and the other to pyrimidine nucleotides. The small subunit (glutamine amidotransferase) binds and cleaves glutamine to supply the large subunit with the substrate ammonia.
  Evidence for the pathway: by sequence model
Step 1 of 3: Carbamoyl phosphate synthase large chain, gene carB (TTE0816), UniProt Q8RBK0, EC 6.3.4.16, 6.3.5.5
  hydrogencarbonate + L-glutamine + 2 ATP + H2O = carbamoyl phosphate + L-glutamate + 2 ADP + phosphate + 2 H(+) [RHEA:18633]
  hydrogencarbonate + NH4(+) + 2 ATP = carbamoyl phosphate + 2 ADP + phosphate + 2 H(+) [RHEA:18029]
  Cofactors: Mg(2+), Mn(2+)
  Evidence for the pathway: by sequence model
Step 2 of 3: Aspartate carbamoyltransferase catalytic subunit, gene pyrB (TTE1534), UniProt Q8R9R5, EC 2.1.3.2
  carbamoyl phosphate + L-aspartate = N-carbamoyl-L-aspartate + phosphate + H(+) [RHEA:20013]
  Function: Catalyzes the condensation of carbamoyl phosphate and aspartate to form carbamoyl aspartate and inorganic phosphate, the committed step in the de novo pyrimidine nucleotide biosynthesis pathway.
  Evidence for the pathway: by sequence model
Step 3 of 3: Dihydroorotase, gene pyrC (TTE1533), UniProt Q8R9R6, EC 3.5.2.3
  (S)-dihydroorotate + H2O = N-carbamoyl-L-aspartate + H(+) [RHEA:24296]
  Cofactors: Zn(2+)
  Function: Catalyzes the reversible cyclization of carbamoyl aspartate to dihydroorotate.
  Evidence for the pathway: by sequence model

Sub-pathway: orotate from (S)-dihydroorotate (NAD(+) route)
Step 1 of 1: Dihydroorotate dehydrogenase B (NAD(+)), catalytic subunit, gene pyrD (TTE1530), UniProt Q8R9R7, EC 1.3.1.14
  (S)-dihydroorotate + NAD(+) = orotate + NADH + H(+) [RHEA:13513]
  Cofactors: FMN
  Location: Cytoplasm
Step 1 of 1: Dihydroorotate dehydrogenase B (NAD(+)), electron transfer subunit, gene pyrK (TTE1531), UniProt P58885
  Cofactors: [2Fe-2S] cluster, FAD
  Function: Responsible for channeling the electrons from the oxidation of dihydroorotate from the FMN redox center in the PyrD type B subunit to the ultimate electron acceptor NAD(+).
  Evidence for the pathway: by sequence model

Sub-pathway: UMP from orotate
Step 1 of 2: Orotate phosphoribosyltransferase, gene pyrE (TTE1529), UniProt P58858, EC 2.4.2.10
  orotidine 5'-phosphate + diphosphate = orotate + 5-phospho-alpha-D-ribose 1-diphosphate [RHEA:10380]
  Cofactors: Mg(2+)
  Evidence for the pathway: by sequence model
Step 2 of 2: Orotidine 5'-phosphate decarboxylase, gene pyrF (TTE1532), UniProt P58883, EC 4.1.1.23
  orotidine 5'-phosphate + H(+) = UMP + CO2 [RHEA:11596]
